(6S)-Hydroxyhyoscyamine (cpd02114) in ModelSEED biochemistry

formula C17H24NO4, charge 1, mass 305.0; SMILES C[NH+]1[C@H]2C[C@H](OC(=O)[C@H](CO)c3ccccc3)C[C@@H]1[C@@H](O)C2; InChIKey WTQYWNWRJNXDEG-RBZJEDDUSA-O

Synonyms: (6S)-6-Hydroxyhyoscyamine; (6S)-6-hydroxyhyoscyamine; anisodamine

KEGG C03325; MetaCyc CPD-2202

Formed in:
- O2 + 2-Oxoglutarate + Daturine => CO2 + Succinate + (6S)-Hydroxyhyoscyamine (rxn02702, EC 1.14.11.11)
Consumed in:
- O2 + 2-Oxoglutarate + (6S)-Hydroxyhyoscyamine => H2O + CO2 + Succinate + H+ + Scopolamine (rxn02654, EC 1.14.11.14, 1.14.20.13)